MNXR202325: reaction in the MetaNetX namespace

Reaction: 14,15-epoxy-12-hydroxy-(10E)-eicosenoate (MNXM1378794) = 12-hydroperoxy-(10E,14Z)-eicosadienoate (MNXM1378799)
Mass and charge balanced.
Compounds:
- 14,15-epoxy-12-hydroxy-(10E)-eicosenoate (MNXM1378794; chebi:194409), C20H35O4, charge -1, SMILES CCCCCC1OC1CC(O)/C=C/CCCCCCCCC(=O)[O-]
- 12-hydroperoxy-(10E,14Z)-eicosadienoate (MNXM1378799; chebi:194414), C20H35O4, charge -1, SMILES CCCCC/C=C\CC(/C=C/CCCCCCCCC(=O)[O-])OO

The same reaction in each source database:
- Rhea 75703: 12-hydroperoxy-(10E,14Z)-eicosadienoate = 14,15-epoxy-12-hydroxy-(10E)-eicosenoate
